Causal activity model. Organism: Mus musculus.

1. activity of Mims1 [mutant phenotype: PMID 37522353]
   is causally upstream of or within response to stress [mutant phenotype: PMID 37522353]
2. activity of Mims1 [mutant phenotype: PMID 37522353]
   is causally upstream of or within step 3 (mitochondrion organization) [mutant phenotype: PMID 37522353]
3. mitochondrion organization
   occurs in: heart [PMID 37522353]
4. activity of Mims1 [mutant phenotype: PMID 37522353]
   is causally upstream of or within step 5 (mitochondrial translation) [mutant phenotype: PMID 37522353]
5. mitochondrial translation
   occurs in: heart [PMID 37522353]
6. activity of Mims1 [mutant phenotype: PMID 37522353]
   is causally upstream of or within heart development [mutant phenotype: PMID 37522353]
7. activity of Mims1 [mutant phenotype: PMID 37522353]
   is causally upstream of or within cardiac muscle thin filament assembly [mutant phenotype: PMID 37522353]
8. activity of Mims1 [mutant phenotype: PMID 37522353]
   is causally upstream of or within reactive oxygen species biosynthetic process [mutant phenotype: PMID 37522353]
9. activity of Mims1 [mutant phenotype: PMID 37522353]
   is causally upstream of or within regulation of mitochondrial membrane potential [mutant phenotype: PMID 37522353]
10. activity of Mims1 [mutant phenotype: PMID 37522353]
   is causally upstream of or within cellular respiration [mutant phenotype: PMID 37522353]
11. activity of Mims1 [mutant phenotype: PMID 37522353]
   is causally upstream of or within mitochondrial gene expression [mutant phenotype: PMID 37522353]

Gene products: Mims1

Model: Mims1 mouse PMID:37522353